Bruton’s tyrosine kinase in autoimmunity and implications for therapy
The role of Bruton’s tyrosine kinase in autoimmunity and implications for therapy. Leslie J Crofford, et al. Expert Rev Clin Immunol. ;12(7):763-773. PMC5070917, F1

Antigen-BCR binding triggers a signaling pathway in which BTK is recruited to the cell membrane from the cytosol, docks with the linker protein BLNK and phosphorylates PLCγ2, with downstream calcium flux and cellular activation via nuclear translocation of transcription factors NFκB and NFAT. Yellow=kinase, blue=adaptor, pink=transcription factor. Dashed arrows=multiple proteins involved. Inspired by Dal Porto and Cambier ().

Candidate Homo sapiens genes, from OCR of the figure and alias matching: LYN, SYK, BTK, PLCG2, BLNK
